TUBB4A: pathway-derived functional interactions
Reactome functional interaction network. Organism: Homo sapiens.

TUBB4A acts on [catalysis] RAB8A.
TUBB4A is acted on by [activation] SEPTIN2.
TUBB4A is acted on by [catalysis, same complex, shared input] PLK1.
TUBB4A is acted on by [catalysis, same complex] HTT.
TUBB4A is functionally linked, without direction, to [same complex, shared input] AHI1, AJUBA, B9D1, B9D2, BORA, C2CD3, CC2D2A, CCT2, CCT3, CCT4, CCT5, CCT6A, CCT7, CCT8, CEP164, CEP83, CEP89, FBF1, HMMR, MARK4, MKS1, MZT1, MZT2A, MZT2B, NEDD1, NME7, NPHP1, NPHP4, NUMA1, PFDN1, PFDN2, PFDN4, PFDN5, PFDN6, RAB11A, RAB3IP, RPGRIP1L, SCLT1, TBCA, TBCC, TBCD, TBCE, TCP1, TCTN1, TCTN2, TCTN3, TMEM216, TMEM67, TPX2, TTBK2, TUBA1A, TUBA1B, TUBA1C, TUBA3D, TUBA3E, TUBA4A, TUBA4B, TUBA8, TUBAL3, TUBG1, TUBG2, TUBGCP2, TUBGCP3, TUBGCP4, TUBGCP5, TUBGCP6, VBP1.
TUBB4A is functionally linked, without direction, to [same complex] ACTR1A, AKAP9, ALMS1, AURKA, CCP110, CDK1, CDK5RAP2, CEP131, CEP135, CEP152, CEP162, CEP192, CEP250, CEP290, CEP41, CEP43, CEP57, CEP63, CEP70, CEP72, CEP76, CEP78, CEP97, CETN2, CKAP5, CLASP1, CNTRL, CPAP, CSNK1D, CSNK1E, DCTN1, DCTN2, DCTN3, DNAH3, DNAH5, DNAH7, DNAH8, DNAI2, DNAL4, DYNC1H1, DYNC1I1, DYNC1I2, DYNC1LI1, DYNC1LI2, DYNLL1, DYNLL2, HAP1, HAUS1, HAUS2, HAUS3, HAUS4, HAUS5, HAUS6, HAUS7, HAUS8, HSP90AA1, IQCB1, KIF24, MAPRE1, NDE1, NEK2, NINL, ODF2, OFD1, PAFAH1B1, PCM1, PCNT, PLK4, PPP2R1A, PRKACA, PRKAR2B, SDCCAG8, SFI1, SSNA1, TUBB, TUBB4B, YWHAE, YWHAG.
TUBB4A is inhibited by (-) [inhibition] ARL2.